EC 2.7.7.24: glucose-1-phosphate thymidylyltransferase

Reaction catalysed:
- dTTP + alpha-D-glucose 1-phosphate + H(+) = dTDP-alpha-D-glucose + diphosphate
Other names: dTDP-glucose diphosphorylase; dTDP-glucose pyrophosphorylase; dTDP-glucose synthase
Class: Transferases (EC 2.-.-.-) > Transferring phosphorus-containing groups (EC 2.7.-.-) > Nucleotidyltransferases (EC 2.7.7.-)
Rhea reactions: dTTP + alpha-D-glucose 1-phosphate + H(+) = dTDP-alpha-D-glucose + diphosphate (RHEA:15225)
Cofactors recorded on its proteins: Mg(2+) (24), Co(2+) (1), Mn(2+) (1)
Pathways recorded on its proteins:
- Carbohydrate biosynthesis; dTDP-L-rhamnose biosynthesis (11)
- Bacterial outer membrane biogenesis; LPS O-antigen biosynthesis (8)
- Antibiotic biosynthesis (2)
- Nucleotide-sugar biosynthesis; dTDP-4-acetamido-4,6-dideoxygalactose biosynthesis (2)
- Bacterial outer membrane biogenesis; enterobacterial common antigen biosynthesis (2)
- Antibiotic biosynthesis; streptomycin biosynthesis (2)
- Antibiotic biosynthesis; novobiocin biosynthesis (1)
- Spore coat biogenesis; spore coat polysaccharide biosynthesis (1)
- Capsule biogenesis; capsule polysaccharide biosynthesis (1)
- Nucleotide-sugar biosynthesis; dTDP-6-deoxy-L-altrose biosynthesis (1)
- Nucleotide-sugar biosynthesis; UDP-N-acetyl-alpha-D-glucosamine biosynthesis; N-acetyl-alpha-D-glucosamine 1-phosphate from alpha-D-glucosamine 6-phosphate (route II) (1)
- Nucleotide-sugar biosynthesis; UDP-N-acetyl-alpha-D-glucosamine biosynthesis; UDP-N-acetyl-alpha-D-glucosamine from N-acetyl-alpha-D-glucosamine 1-phosphate (1)

Swiss-Prot proteins (26 in 23 organisms):
- Actinoplanes sp. (strain ATCC 31044 / CBS 674.73 / SE50/110): acbA (Q9ZAE7)
- Bacillus subtilis (strain 168): rmlA (P39629)
- Escherichia coli: rmlA (P55253)
- Escherichia coli (strain K12): rfbA (P37744), rffH (P61887)
- Mycobacterium tuberculosis (strain ATCC 25618 / H37Rv): rmlA (P9WH13)
- Mycobacterium tuberculosis (strain CDC 1551 / Oshkosh): rmlA (P9WH12)
- Mycolicibacterium smegmatis (strain ATCC 700084 / mc(2)155) (Mycobacterium smegmatis): rmlA (A0QPF9)
- Neisseria gonorrhoeae: rmlA (P37762)
- Neisseria meningitidis serogroup A / serotype 4A (strain DSM 15465 / Z2491): rmlA1 (P57040)
- Neisseria meningitidis serogroup B (strain ATCC BAA-335 / MC58): rmlA1 (P55255)
- Salmonella anatum: rmlA (P55254)
- Salmonella typhimurium (strain LT2 / SGSC1412 / ATCC 700720): rmlA (P26393)
- Shigella flexneri: rfbA (P37779), rffH (P61888)
- Sinorhizobium fredii (strain NBRC 101917 / NGR234): rmlA (P55464)
- Streptococcus mutans serotype c (strain ATCC 700610 / UA159): rmlA (P95778)
- Streptomyces antibioticus: oleS (Q9RR29)
- Streptomyces griseus: strD (P08075), strO (P29785)
- Streptomyces niveus (Streptomyces spheroides): novV (Q9L9E6)
- Streptomyces ravidus: ravD (D1H0J0)
- Sulfurisphaera tokodaii (strain DSM 16993 / JCM 10545 / NBRC 100140 / 7) (Sulfolobus tokodaii): STK_04520 (Q975F9)
- Xanthomonas campestris pv. campestris (strain ATCC 33913 / DSM 3586 / NCPPB 528 / LMG 568 / P 25): rmlA (P0C7J4)
- Xanthomonas campestris pv. campestris (strain B100): rmlA (B0RVK9)
- Yersinia enterocolitica: rmlA (P55257)
